US3
Human herpesvirus 1, iPTMnet

Note: the organism is that of the substrates

Substrates (phosphorylation sites) (1):
- US3 (serine/threonine protein kinase US3): S147 (RLIMS-P); PMID 18417577, 19297494
